IFNGR1 (Homo sapiens): relations recorded in Comparative Toxicogenomics Database
Pathway Commons computed the links between genes from records about chemicals. Many just mean that two genes share a chemical or a treatment in the cited papers.

IFNGR1 has its expression controlled by IFNG [PMID 21878375]; IL1B [PMID 21878375]; TNF [PMID 21878375].
IFNGR1 is affected by 2,3,7,8-tetrachlorodibenzodioxine [PMID 12377990]; 4-\{[(5,5,8,8-tetramethyl-5,6,7,8-tetrahydronaphthalen-2-yl)carbonyl]amino\}benzoic acid [PMID 16085646]; 9-cis-retinoic acid [PMID 16085646]; CGP 52608 [PMID 28238834]; Delta(9)-tetrahydrocannabinol [PMID 29691375]; Glyphosate [PMID 31295307]; Gold [PMID 29705079]; Lactic Acid [PMID 30851411]; N,N,N',N'-tetrakis(2-pyridylmethyl)ethylenediamine [PMID 19013360]; Ro 41-5253 [PMID 16085646]; Silver [PMID 22342292]; acrolein [PMID 32699268]; aflatoxin B1 [PMID 20106945, 27153756]; all-trans-retinoic acid [PMID 16085646, 33167477]; alpha-pinene [PMID 32699268]; amphotericin B [PMID 12803856]; aripiprazole [PMID 31476115]; belinostat [PMID 19606018]; benzene [PMID 15929907]; benzo[a]pyrene diol epoxide I [PMID 19150397]; benzoates [PMID 29472718]; bisphenol A [PMID 20678512, 22576693]; cadmium selenide [PMID 22342292]; caffeine [PMID 35688186]; cannabidiol [PMID 27932991].
IFNGR1 is affected by clozapine [PMID 36482696]; copper(II) sulfate [PMID 19549813]; cyclosporin A [PMID 33631201]; deoxynivalenol [PMID 19549553]; dicrotophos [PMID 28302478]; diethylstilbestrol [PMID 36621641]; dimethyl sulfoxide [PMID 21878375]; divanadium pentaoxide [PMID 17459161]; doxorubicin [PMID 29803840]; formaldehyde [PMID 23649840]; fullerene [PMID 22342292]; gallic acid [PMID 34408198]; hydrogen peroxide [PMID 20044591]; leflunomide [PMID 28988120]; lipopolysaccharide [PMID 21878375]; methotrexate [PMID 21678067]; methyl methanesulfonate [PMID 23649840]; methylarsonous acid [PMID 24625837]; nickel dichloride [PMID 17312168]; ozone [PMID 31476115, 32699268]; paracetamol [PMID 21420995, 27761495, 33387578]; pentamidine [PMID 12803856]; phenytoin [PMID 14741686]; progesterone [PMID 18692832, 21540246]; silicon dioxide [PMID 25351596].
IFNGR1 is affected by sodium arsenite [PMID 12016162]; sodium stibogluconate [PMID 12803856]; temozolomide [PMID 31758290]; titanium dioxide [PMID 22342292]; valproic acid [PMID 23179753, 29154799]; volatile organic compound [PMID 32699268]; zinc sulfate [PMID 19013360]; zoledronic acid [PMID 24714768].
IFNGR1 is in a complex with RORA.